Glycolysis in Listeria monocytogenes serotype 4b (strain F2365)

Class: Carbohydrate degradation

Sub-pathway: D-glyceraldehyde 3-phosphate and glycerone phosphate from D-glucose
Step 2 of 4: Glucose-6-phosphate isomerase, gene pgi (LMOf2365_2338), UniProt Q71X61, EC 5.3.1.9
  alpha-D-glucose 6-phosphate = beta-D-fructose 6-phosphate [RHEA:11816]
  Location: Cytoplasm
  Evidence for the pathway: by sequence model
Step 3 of 4: ATP-dependent 6-phosphofructokinase, gene pfkA (LMOf2365_1593), UniProt Q71Z96, EC 2.7.1.11
  beta-D-fructose 6-phosphate + ATP = beta-D-fructose 1,6-bisphosphate + ADP + H(+) [RHEA:16109]
  Cofactors: Mg(2+)
  Regulation: Allosterically activated by ADP and other diphosphonucleosides, and allosterically inhibited by phosphoenolpyruvate.
  Location: Cytoplasm
  Function: Catalyzes the phosphorylation of D-fructose 6-phosphate to fructose 1,6-bisphosphate by ATP, the first committing step of glycolysis.
  Evidence for the pathway: by sequence model

Sub-pathway: D-glyceraldehyde 3-phosphate from glycerone phosphate
Step 1 of 1: Triosephosphate isomerase 1, gene tpiA1 (LMOf2365_2430), UniProt Q71WW9, EC 5.3.1.1
  D-glyceraldehyde 3-phosphate = dihydroxyacetone phosphate [RHEA:18585]
  Location: Cytoplasm
  Function: Involved in the gluconeogenesis. Catalyzes stereospecifically the conversion of dihydroxyacetone phosphate (DHAP) to D-glyceraldehyde-3-phosphate (G3P).
  Evidence for the pathway: by sequence model
Step 1 of 1: Probable triosephosphate isomerase 2, gene tpiA2 (LMOf2365_0366), UniProt Q723V9, EC 5.3.1.1
  D-glyceraldehyde 3-phosphate = dihydroxyacetone phosphate [RHEA:18585]
  Location: Cytoplasm
  Function: Involved in the gluconeogenesis. Catalyzes stereospecifically the conversion of dihydroxyacetone phosphate (DHAP) to D-glyceraldehyde-3-phosphate (G3P).
  Evidence for the pathway: by similarity

Sub-pathway: pyruvate from D-glyceraldehyde 3-phosphate
Step 2 of 5: Phosphoglycerate kinase, gene pgk (LMOf2365_2431), UniProt Q71WW8, EC 2.7.2.3
  (2R)-3-phosphoglycerate + ATP = (2R)-3-phospho-glyceroyl phosphate + ADP [RHEA:14801]
  Location: Cytoplasm
  Evidence for the pathway: by sequence model
Step 3 of 5: 2,3-bisphosphoglycerate-dependent phosphoglycerate mutase, gene gpmA (LMOf2365_2238), UniProt Q71XG0, EC 5.4.2.11
  (2R)-2-phosphoglycerate = (2R)-3-phosphoglycerate [RHEA:15901]
  Evidence for the pathway: by sequence model
Step 3 of 5: 2,3-bisphosphoglycerate-independent phosphoglycerate mutase, gene gpmI (LMOf2365_2429), UniProt Q71WX0, EC 5.4.2.12
  (2R)-2-phosphoglycerate = (2R)-3-phosphoglycerate [RHEA:15901]
  Cofactors: Mn(2+)
  Function: Catalyzes the interconversion of 2-phosphoglycerate and 3-phosphoglycerate.
  Evidence for the pathway: by sequence model
Step 4 of 5: Enolase, gene eno (LMOf2365_2428), UniProt Q71WX1, EC 4.2.1.11
  (2R)-2-phosphoglycerate = phosphoenolpyruvate + H2O [RHEA:10164]
  Cofactors: Mg(2+)
  Location: Cytoplasm. Secreted. Cell surface
  Function: Catalyzes the reversible conversion of 2-phosphoglycerate (2-PG) into phosphoenolpyruvate (PEP). It is essential for the degradation of carbohydrates via glycolysis.
  Evidence for the pathway: by sequence model
